isoamyl acetate esterase
Rhea reaction RHEA:60436

Enzyme classification: EC 3.1.1.112, isoamyl acetate esterase
Equation: 3-methylbutyl acetate + H2O = 3-methylbutan-1-ol + acetate + H(+)
Participants:
- 3-methylbutyl acetate [isoamyl acetate]: CHEBI:31725; formula C7H14O2, charge 0; SMILES CC(=O)OCCC(C)C
- H2O [water]: CHEBI:15377; formula H2O, charge 0; SMILES O
- 3-methylbutan-1-ol [isoamylol]: CHEBI:15837; formula C5H12O, charge 0; SMILES CC(C)CCO
- acetate: CHEBI:30089; formula C2H3O2, charge -1; SMILES CC(=O)[O-]
- H(+) [hydron]: CHEBI:15378; formula H, charge 1; SMILES [H+]
Reaction SMILES (left to right): CC(=O)OCCC(C)C.[H]O[H]>>CC(C)CCO.CC(=O)[O-].[H+]
Status: approved, chemically balanced.
Cross-references: MetaCyc RXN-19385; KEGG R12516

Enzymes curated in Swiss-Prot (2 proteins, 2 organisms):
- Saccharomyces cerevisiae (strain ATCC 204508 / S288c) (Baker's yeast): IAH1, Isoamyl acetate-hydrolyzing esterase (P41734; experimental; PMID:10855721, PMID:21069734)
- Schizosaccharomyces pombe (strain 972 / ATCC 24843) (Fission yeast): iah1, Isoamyl acetate-hydrolyzing esterase (O74648; by similarity)

Literature: PMID:10855721
